Organism: Homo sapiens

Regulation collected from pathway and interaction resources:
Signalling regulators without a cited paper, each activates [this gene product]: RAC1 [Wang]
Transcription factors without a cited paper, each regulates transcription of [this gene product]: HIF1A [IntAct, JASPAR, DoRothEA confidence C]
hsa-miR-141-3p targets the mRNA of [this gene product] [miRecords; PMID 20005803]
hsa-miR-200a-3p targets the mRNA of [this gene product] [miRecords; PMID 20005803]
hsa-miR-200b-3p targets the mRNA of [this gene product] [miRecords; PMID 20005803]
hsa-miR-429 targets the mRNA of [this gene product] [miRecords; PMID 20005803]
Binding partners, no direction known: CEP126 [HPRD, SPIKE; PMID 16169070, 17145710]; CORO7 [HINT, Lit-BM-17; PMID 24768539, 33961781, 26186194]; CRMP1 [HPRD, SPIKE; PMID 16169070]; CUL3 [HINT, IntAct; PMID 20389280, 22632832, 24768539, 25619834, 30190310, 33961781, 34591642]; ECT2 [BioGRID, HPRD, Lit-BM-17; PMID 17395875, 14668487]; ERG28 [HPRD, SPIKE; PMID 16169070]; GBP2 [HPRD, SPIKE; PMID 16169070]; [this gene product] [HINT, HPRD; PMID 14668487]; LRIF1 [HPRD, SPIKE; PMID 16169070]; LUC7L2 [HPRD, SPIKE; PMID 16169070]; MECP2 [HINT, IntAct; PMID 33961781, 32814053]; PIN1 [HPRD, SPIKE; PMID 16169070, 16713569]; PML [HINT, IntAct; PMID 20389280, 21840486, 24487962, 25619834]

Intercellular roles and location: intracellular, transmembrane

Target: KLHL20
Identifier: Q9Y2M5
Protein name: Kelch-like protein 20